perfluorodecanoic acid
Homo sapiens, Comparative Toxicogenomics Database, MeSH C036567

Perfluorodecanoic acid results in decreased expression of mRNA:
- AHNAK2, AKR1C1, AKR1C2, ALDH3A1, CDKN1C, EEF1A1, EEF1A1P5, EHF, FGFBP1, GRINA, GSK3A, H1-4, H3C8, IER3, ITGB4, KLF16, KRT17, KRT5, LAMA5, MICAL1, MIR205HG, MT-RNR1, MT-RNR2, MTRNR2L1, MTRNR2L12, MTRNR2L8, NACC1, MT-ND3, NIBAN2, NUMBL, OSBPL5, PER1, PPL, PPP1R37, RPL27A, RPL37A, RPL39, RPL7A, RPS15AP1, RPS21, RPS23, RPS29, RPSA, S100A2, S100A8, S100A9, S100P, SF3A2, SLPI, SULT1E1, SYNPO, SYT8, TIMP2, TMEM132A, TOR4A, TPT1, TUBA1C, TXNIP, ZBTB7B (PMID 38568856)
- CYP1A1, CYP7A1, HMGCS2, MBL2, SERPIND1, SERPINF2 (PMID 23567314)
- RAG1, RAG2 (PMID 38549690)

Perfluorodecanoic acid results in increased expression of mRNA:
- ABCA1, ACOT2, BDH2, EHHADH, FASN, GPAM, GSTM3, HMGCS1, MTTP, NFE2L2, NQO1, NR1I2, PCK2, PPARA, PPARG, SCD, SLCO1B1, SOD1, SULT2A1, UGT1A1 (PMID 35337807)
- ALYREF, CHD4, MT-CO3, DLG3, H4C3, MT-ND6, PHF10, POMP, SAA1, SAA2, SAP30, SNRPG, SREK1 (PMID 38568856)
- ACSL1, ATF3, CYP2B6, CYP3A4, DDIT3, GCLM, HMOX1, PLIN2, POR, TXNIP (PMID 23567314)
- IL18, IL1B (PMID 36423729)

Perfluorodecanoic acid results in decreased expression of protein:
- CSF1, CSTB, FAS, FGF23, GDF15, HGF, IL16, IL6, MMP12, PAR1, RETN, SPON1, TNFRSF1B, VEGFA (PMID 32916415)

Perfluorodecanoic acid results in decreased activity of protein:
- CYP2C19, CYP2D6, CYP3A4 (PMID 35121066)
- GPT (PMID 29156323)
- HSD11B2 (PMID 36878351)
- HSD3B1 (PMID 36122607)
- SRD5A1 (PMID 38574835)

Perfluorodecanoic acid affects the expression of mRNA:
- ANGPTL4, APOA2, CPT1A, HADHA (PMID 23567314)

Perfluorodecanoic acid results in decreased phosphorylation of protein:
- AKT1, MAPK1, MAPK3 (PMID 19135466)

Perfluorodecanoic acid results in increased activity of protein:
- PPARA, PPARG (PMID 23391484)
- NR1I2 (PMID 28115241)

Perfluorodecanoic acid results in increased secretion of protein:
- IL18, IL1B (PMID 36423729)

Perfluorodecanoic acid affects the expression of protein:
- ITGA1, MMP1 (PMID 33677611)

Perfluorodecanoic acid binds to protein:
- THRA (PMID 24819616)

Interactions in context:
- perfluorodecanoic acid binds to and results in increased activity of ESR1 protein (PMID 21163906)
- NLRP3 protein affects the reaction [perfluorodecanoic acid results in increased expression of FASN mRNA] (PMID 36423729)
- [perfluorodecanoic acid co-treated with Oleic Acid] results in increased expression of FASN1 mRNA (PMID 36423729)
- [perfluorodecanoic acid affects the methylation of FTCD gene] which affects the expression of FTCD mRNA (PMID 32653021, 32653021)
- NLRP3 protein affects the reaction [perfluorodecanoic acid results in increased expression of HMGCS1 mRNA] (PMID 36423729)
- [perfluorodecanoic acid co-treated with Oleic Acid] results in increased expression of HMGCS1 mRNA (PMID 36423729)
- Dithiothreitol inhibits the reaction [perfluorodecanoic acid results in decreased activity of HSD11B2 protein] (PMID 36878351)
- perfluorodecanoic acid inhibits the reaction [Dithiothreitol results in increased activity of HSD11B2 protein] (PMID 36878351)
- [perfluorodecanoic acid co-treated with Oleic Acid] results in increased expression of IL18 mRNA (PMID 36423729)
- [perfluorodecanoic acid co-treated with Oleic Acid] results in increased secretion of IL18 protein (PMID 36423729)
- [perfluorodecanoic acid co-treated with Oleic Acid] results in increased expression of IL1B mRNA (PMID 36423729)
- [perfluorodecanoic acid co-treated with Oleic Acid] results in increased secretion of IL1B protein (PMID 36423729)
- [Water Pollutants, Chemical results in increased abundance of perfluorodecanoic acid] which results in decreased secretion of IL1B protein (PMID 35065522)
- perfluorodecanoic acid inhibits the reaction [IYD protein results in increased metabolism of Monoiodotyrosine] (PMID 33352258)
- NLRP3 protein affects the reaction [perfluorodecanoic acid results in increased expression of SCD mRNA] (PMID 36423729)
- perfluorodecanoic acid binds to and results in decreased activity of PTPN11 protein (PMID 27572461)
- [perfluorodecanoic acid co-treated with Oleic Acid] results in increased expression of SCD mRNA (PMID 36423729)
- perfluorodecanoic acid inhibits the reaction [SLC22A11 protein results in increased import of estrone sulfate] (PMID 20639259)
- SLC22A11 protein results in increased transport of perfluorodecanoic acid (PMID 36436016)
- [Chlorine co-treated with perfluorodecanoic acid] inhibits the reaction [SLC22A12 protein results in increased import of Uric Acid] (PMID 20639259)
- perfluorodecanoic acid inhibits the reaction [SLCO1A2 protein results in increased import of estrone sulfate] (PMID 20639259)
- perfluorodecanoic acid affects the reaction [Thyroxine binds to TTR protein] (PMID 27528273)

Effects on cell and tissue processes:
- [perfluorodecanoic acid results in decreased adiponectin secretion] which results in decreased secretion of ADIPOQ protein, in Serum (PMID 31216000)
- perfluorodecanoic acid affects alpha-linolenic acid metabolic process, in Serum (PMID 33991873)
- perfluorodecanoic acid affects alpha-linolenic acid metabolic process, in Fetal Blood (PMID 33991873)
- perfluorodecanoic acid affects amino acid biosynthetic process, in Fetal Blood (PMID 32634666)
- perfluorodecanoic acid results in increased apoptotic DNA fragmentation, in Semen (PMID 31841032)
- perfluorodecanoic acid affects arachidonic acid metabolic process, in Serum (PMID 33991873)
- [Fluorocarbons results in increased abundance of perfluorodecanoic acid] which results in decreased bone mineralization, in Femur (PMID 35750749)
- perfluorodecanoic acid results in increased cell death, in Hep G2 Cells (PMID 39933616)
- [perfluorooctanoic acid co-treated with perfluorooctane sulfonic acid co-treated with perfluorodecanoic acid co-treated with perfluoro-n-nonanoic acid co-treated with perfluorohexanesulfonic acid co-treated with perfluoroundecanoic acid] results in decreased cell death, in Bone and Bones, Cell Line, Tumor (PMID 26599974)
- perfluorodecanoic acid results in decreased cellular metabolic process, in B-Lymphocytes, Cell Line, Tumor (PMID 38549690)
- perfluorodecanoic acid results in decreased cellular metabolic process, in Jurkat Cells (PMID 38549690)
- perfluorodecanoic acid results in decreased cellular metabolic process, in Liver, Cell Line, Tumor (PMID 38117326)
- perfluorodecanoic acid results in decreased developmental growth, in Musculoskeletal System (PMID 26895313)
- perfluorodecanoic acid results in decreased developmental process involved in reproduction (PMID 34171588)
- [Environmental Pollutants results in increased abundance of perfluorodecanoic acid] which affects DNA methylation involved in embryo development, in Placenta (PMID 32653021)
- perfluorodecanoic acid affects DNA methylation on cytosine within a CG sequence, in Fetal Blood (PMID 33356526)
- perfluorodecanoic acid affects embryonic placenta morphogenesis, in Placenta, Leukocytes (PMID 33677611)
- perfluorodecanoic acid affects glucose homeostasis, in Plasma (PMID 32807188)
- [perfluorodecanoic acid affects glucose homeostasis] which affects the abundance of Blood Glucose, in Plasma (PMID 33984575)
- perfluorodecanoic acid affects glycerophospholipid metabolic process, in Plasma (PMID 33113464)
- perfluorodecanoic acid results in decreased IgG immunoglobulin complex, circulating, in Serum (PMID 27501995)
- perfluorodecanoic acid results in decreased immune response, in Serum (PMID 32772733)
- perfluorodecanoic acid results in decreased inflammatory response, in Plasma (PMID 32916415)
- [perfluorodecanoic acid results in decreased activity of GPT protein] which results in decreased L-alanine:2-oxoglutarate aminotransferase activity, in Plasma (PMID 29156323)
- perfluorodecanoic acid affects linoleic acid metabolic process, in Serum (PMID 33991873)
- benzyloxycarbonyltyrosyl-valyl-alanyl-aspartic acid fluoromethyl ketone inhibits the reaction [perfluorodecanoic acid promotes the reaction [Oleic Acid results in increased lipid droplet formation]], in Hep G2 Cells (PMID 36423729)
- perfluorodecanoic acid promotes the reaction [Oleic Acid results in increased lipid droplet formation], in Hep G2 Cells (PMID 36423729)
- perfluorodecanoic acid results in decreased mammary gland morphogenesis, in Mammary Glands, Human, Epithelial Cells, Cell Line (PMID 27511595)
- [perfluorodecanoic acid co-treated with perfluorooctane sulfonic acid] results in increased negative regulation of cell growth, in Hep G2 Cells (PMID 36341878)
- perfluorodecanoic acid results in increased negative regulation of cell growth, in Hep G2 Cells (PMID 36341878)
- [[Water Pollutants, Chemical results in increased abundance of perfluorodecanoic acid] which results in increased negative regulation of interleukin-1 beta production] which results in decreased secretion of IL1B protein, in Serum (PMID 35065522)
- [perfluorodecanoic acid results in increased negative regulation of thyroid hormone generation] which results in decreased secretion of and results in decreased abundance of Triiodothyronine, in Fetal Blood (PMID 31518930)
- [perfluorodecanoic acid results in increased negative regulation of thyroid-stimulating hormone secretion] which results in decreased secretion of TSHB protein, in Fetal Blood (PMID 31518930)
- [perfluorodecanoic acid results in decreased peptide hormone secretion] which results in increased secretion of LEP protein, in Serum (PMID 31216000)
- perfluorodecanoic acid results in increased positive regulation of cell death, in Mammary Glands, Human, Epithelial Cells, Cell Line (PMID 27511595)
- perfluorodecanoic acid results in increased positive regulation of cell population proliferation, in Liver, Hepatocytes (PMID 35337807)
- perfluorodecanoic acid results in increased positive regulation of reactive oxygen species biosynthetic process, in Hep G2 Cells (PMID 36075290)
- perfluorodecanoic acid results in increased positive regulation of telomere maintenance via telomere lengthening, in Fetal Blood, Telomere (PMID 34193151)
- [perfluorodecanoic acid results in increased positive regulation of thyroid hormone generation] which results in increased secretion of and results in increased abundance of Triiodothyronine, in Fetal Blood (PMID 31518930)
- [perfluorodecanoic acid affects regulation of cholesterol biosynthetic process] which results in increased abundance of Cholesterol, in Plasma (PMID 29156323)
- [perfluorodecanoic acid affects regulation of cholesterol biosynthetic process] which results in increased abundance of Cholesterol, HDL, in Plasma (PMID 29156323)
- [perfluorodecanoic acid affects regulation of cholesterol biosynthetic process] which results in increased abundance of Cholesterol, LDL, in Plasma (PMID 29156323)
- perfluorodecanoic acid affects regulation of telomere maintenance, in Blood Cells, Telomere (PMID 34454526)
- perfluorodecanoic acid affects sensory perception of sound, in Ear (PMID 32474307)
- perfluorodecanoic acid results in decreased sleep (PMID 39512894)
- perfluorodecanoic acid affects steroid biosynthetic process, in Serum (PMID 33991873)
- perfluorodecanoic acid affects steroid biosynthetic process, in Fetal Blood (PMID 33991873)
- [perfluorodecanoic acid results in decreased thyroid hormone generation] which results in decreased abundance of Thyroxine, in Serum (PMID 27219111)
- perfluorodecanoic acid affects thyroid hormone metabolic process, in Serum (PMID 24577800)
- perfluorodecanoic acid affects thyroid hormone metabolic process, in Fetal Blood (PMID 33243245)
- benzyloxycarbonyltyrosyl-valyl-alanyl-aspartic acid fluoromethyl ketone inhibits the reaction [perfluorodecanoic acid promotes the reaction [[Oleic Acid affects triglyceride metabolic process] which results in increased abundance of Triglycerides]], in Hep G2 Cells, Intracellular Space (PMID 36423729)
- perfluorodecanoic acid promotes the reaction [[Oleic Acid affects triglyceride metabolic process] which results in increased abundance of Triglycerides], in Hep G2 Cells, Intracellular Space (PMID 36423729)
